Left side:
- a 2'-deoxyguanosine in DNA: GENERIC:11367; reactive part dGMP residue (CHEBI:85445)
- methylglyoxal: CHEBI:17158; formula C3H4O2, charge 0; SMILES CC(=O)C=O
Right side:
- an N(2)-(1-hydroxy-2-oxopropyl)-2'-deoxyguanosine in DNA: GENERIC:14856; reactive part N(2)-(1-hydroxy-2-oxopropyl)-dGMP residue (CHEBI:141578)
Reaction SMILES (left to right): *O[C@H]1C[C@H](N2C=NC3=C2N=C(N)NC3=O)O[C@@H]1COP(*)(=O)[O-].[H]C(=O)C(C)=O>>*O[C@H]1C[C@H](N2C=NC3=C2N=C(NC(O)C(C)=O)NC3=O)O[C@@H]1COP(*)(=O)[O-]
Status: approved, chemically balanced.

Literature: PMID:23334546, PMID:28596309, PMID:18533367

These participants make up RHEA:57272: a 2'-deoxyguanosine in DNA + methylglyoxal = an N(2)-(1-hydroxy-2-oxopropyl)-2'-deoxyguanosine in DNA
Comment: The reaction can occur spontaneously.
